MNXR201156: reaction in the MetaNetX namespace

Reaction: diphosphate + (Z)-gamma-bisabolene = (2Z,6Z)-farnesyl diphosphate
Mass and charge balanced.
Compounds:
- diphosphate (MNXM11; chebi:33019), HO7P2, charge -3, SMILES [H]OP(=O)([O-])OP(=O)([O-])[O-]
- (Z)-gamma-bisabolene (MNXM737247; chebi:49238), C15H24, charge 0, SMILES CC(C)=CCC/C(C)=C1\CC=C(C)CC1
- (2Z,6Z)-farnesyl diphosphate (MNXM732546; chebi:60374), C15H25O7P2, charge -3, SMILES CC(C)=CCC/C(C)=C\CC/C(C)=C\COP(=O)([O-])OP(=O)([O-])[O-]

The same reaction in each source database:
- Rhea 68788: (2Z,6Z)-farnesyl diphosphate = (Z)-gamma-bisabolene + diphosphate
